Organism: Homo sapiens

Complexes listed under this subunit:
1. [this subunit] x2, REP15 x2 [PDB; PDB:8a4c, PDB:8a4b]

Subunit: RAB3B